Candidate Homo sapiens genes, from OCR of the figure and alias matching: HGF, GAB1, STAT3, GRB2, MTOR, RAF1, RAC1, CDC42
Candidate Mus musculus genes, from OCR of the figure and alias matching: Hgf, Gab1, Stat3, Grb2, Mtor, ras, Raf1, Rac1, Cdc42

Caption: HGF/c-Met signaling cascades.Notes: Upon binding of HGF to its receptor c-Met, c-Met is dimerized and activated by phosphorylation of Tyr 1234 and Tyr 1235 residues. The other two tyrosines (Tyr 1349 and Tyr 1356) in the C-terminal tail are also phosphorylated, providing a docking site for multiple substrates of downstream signal cascades such as GAB1 and GRB2. The activated HGF/c-Met signaling pathway regulates diverse cellular processes including cell proliferation, differentiation, migration, invasion, and survival.Abbreviations: GRB2, growth factor receptor-bound protein 2; GAB1, GRB2-associated binding protein 1; HGF, hepatocyte growth factor; mTOR, mammalian target of rapamycin; MAPK, mitogen-activated protein kinase; PI3K, phosphatidylinositol-4,5-bisphosphate 3-kinase; STAT3, signal transducer and activator of transcription 3.
Paper: Development of antibody-based c-Met inhibitors for targeted cancer therapy. Dongheon Lee, et al. Immunotargets Ther. 2015;4:35-44. PMC4918247, F1
Pathway figure: HGF/c-Met signaling cascades.Notes: Upon binding of HGF to its receptor c-Met, c-Met is dimerized and activated by phosphorylation of Tyr 1234 and Tyr 1235 residues
